betulin
Homo sapiens, Comparative Toxicogenomics Database, MeSH C002503

Betulin results in decreased expression of protein:
- FASN, HMGCR, SCD, SREBF1 (PMID 27447558)
- G6PC1 (PMID 34500009)
- HIF1A (PMID 33181113)

Betulin results in decreased expression of mRNA:
- FASN, HMGCR, HMGCS1, SCD (PMID 27378817)
- MARVELD1 (PMID 27447558)

Betulin results in increased cleavage of protein:
- CASP3, CASP8, CASP9, PARP1 (PMID 32190974)

Betulin results in increased phosphorylation of protein:
- MAPK1, MAPK3 (PMID 33181113)
- AKT1 (PMID 32190974)

Betulin results in decreased phosphorylation of protein:
- EIF4EBP1, MTOR (PMID 32190974)
- EGFR (PMID 27447558)

Betulin results in increased expression of protein:
- BAX (PMID 33181113)
- PCK1 (PMID 34500009)

Betulin analog results in decreased expression of protein:
- BIRC5, HIF1A (PMID 26540049)

Betulin results in decreased cleavage of protein:
- SREBF1 (PMID 29950559)

Interactions in context:
- betulin inhibits the reaction [ABCB1 protein results in decreased susceptibility to Doxorubicin] (PMID 33321149)
- betulin inhibits the reaction [ABCB1 protein results in increased export of Rhodamine 123] (PMID 33321149)
- [betulin co-treated with Oxygen deficiency] results in decreased expression of BCL2 protein (PMID 33181113)
- betulin analog promotes the reaction [Oxygen deficiency results in decreased expression of BIRC5 protein] (PMID 26540049)
- betulin affects the reaction [BRAF protein affects the reaction [Vemurafenib results in decreased cleavage of SREBF1 protein]] (PMID 29950559)
- betulin affects the reaction [BRAF protein affects the susceptibility to [dabrafenib co-treated with trametinib]] (PMID 29950559)
- betulin affects the reaction [BRAF protein affects the susceptibility to Vemurafenib] (PMID 29950559)
- betulin analog inhibits the reaction [Oxygen deficiency results in increased expression of CA9 protein] (PMID 26540049)
- Chloroquine inhibits the reaction [betulin results in increased cleavage of CASP3 protein] (PMID 32190974)
- [betulin co-treated with Oxygen deficiency] results in decreased expression of CTNNB1 protein (PMID 33181113)
- [Gefitinib co-treated with betulin] results in decreased expression of and results in decreased phosphorylation of EGFR protein (PMID 27447558)
- [betulin co-treated with Oxygen deficiency] affects the phosphorylation of GSK3B protein (PMID 33181113)
- betulin analog inhibits the reaction [Oxygen deficiency results in increased expression of HIF1A protein] (PMID 26540049)
- betulin inhibits the reaction [Lipopolysaccharides results in increased expression of IL1B protein] (PMID 34500009)
- [betulin co-treated with Oxygen deficiency] results in increased phosphorylation of MAPK1 protein (PMID 33181113)
- [betulin co-treated with Oxygen deficiency] results in increased phosphorylation of MAPK3 protein (PMID 33181113)
- [Gefitinib co-treated with betulin] results in decreased expression of MKI67 protein (PMID 27447558)
- [betulin co-treated with Oxygen deficiency] results in decreased expression of MYC protein (PMID 33181113)
- betulin binds to and affects the localization of NR3C1 protein (PMID 34500009)
- betulin analog promotes the reaction [Oxygen deficiency results in increased expression of PARP1 protein modified form] (PMID 26540049)
- [betulin co-treated with Oxygen] results in increased cleavage of PARP1 protein (PMID 33181113)
- Chloroquine inhibits the reaction [betulin results in increased cleavage of PARP1 protein] (PMID 32190974)
- betulin affects the reaction [SLC10A1 protein results in increased uptake of Taurocholic Acid] (PMID 34079822)
- betulin inhibits the reaction [SLC10A1 protein results in increased uptake of Taurolithocholic Acid] (PMID 34079822)
- betulin affects the reaction [SLC10A2 protein results in increased uptake of Taurolithocholic Acid] (PMID 34079822)
- betulin affects the reaction [SLC10A6 protein results in increased uptake of Dehydroepiandrosterone Sulfate] (PMID 34079822)
- betulin inhibits the reaction [SLC10A6 protein results in increased uptake of Taurolithocholic Acid] (PMID 34079822)
- [Gefitinib co-treated with betulin] results in decreased expression of SREBF1 protein (PMID 27447558)
- SULT2A1 protein results in increased sulfation of betulin (PMID 30776358)
- betulin inhibits the reaction [Lipopolysaccharides results in increased expression of TNF protein] (PMID 34500009)
- UGT1A3 protein results in increased glucuronidation of betulin (PMID 30776358)
- UGT1A4 protein results in increased glucuronidation of betulin (PMID 30776358)

Effects on cell and tissue processes:
- betulin analog results in increased apoptotic nuclear changes, in Mammary Glands, Human, Cell Line, Tumor (PMID 26540049)
- [betulin co-treated with Oxygen deficiency] results in increased apoptotic process, in Lung, Cell Line, Tumor (PMID 33181113)
- betulin results in increased apoptotic process, in Bone and Bones, Cell Line, Tumor (PMID 32190974)
- [betulin results in increased apoptotic process] which results in increased expression of ANXA5 protein, in Bone and Bones, Cell Line, Tumor (PMID 32190974)
- [Oxygen deficiency co-treated with betulin] results in increased apoptotic process, in A549 Cells (PMID 33181113)
- Afatinib promotes the reaction [betulin results in increased cell death], in A549 Cells (PMID 27447558)
- betulin promotes the reaction [Afatinib results in increased cell death], in A549 Cells (PMID 27447558)
- betulin promotes the reaction [Erlotinib Hydrochloride results in increased cell death], in A549 Cells (PMID 27447558)
- betulin promotes the reaction [Gefitinib results in increased cell death], in A549 Cells (PMID 27447558)
- betulin promotes the reaction [Gefitinib results in increased cell death], in Lung, Cell Line, Tumor (PMID 27447558)
- [betulin results in decreased susceptibility to Cisplatin] which results in decreased cell death, in A549 Cells (PMID 27447558)
- betulin results in increased cell death, in A549 Cells (PMID 27447558)
- betulin results in increased cell death, in Lung, Cell Line, Tumor (PMID 27447558)
- [betulin results in increased susceptibility to Gefitinib] which results in increased cell death, in A549 Cells (PMID 27447558)
- [betulin results in increased susceptibility to Paclitaxel] which results in increased cell death, in A549 Cells (PMID 27447558)
- EGFR protein affects the reaction [betulin results in increased cell death], in A549 Cells (PMID 27447558)
- Erlotinib Hydrochloride promotes the reaction [betulin results in increased cell death], in A549 Cells (PMID 27447558)
- Gefitinib promotes the reaction [betulin results in increased cell death], in A549 Cells (PMID 27447558)
- Gefitinib promotes the reaction [betulin results in increased cell death], in Lung, Cell Line, Tumor (PMID 27447558)
- Oleic Acid inhibits the reaction [betulin promotes the reaction [Gefitinib results in increased cell death]], in A549 Cells (PMID 27447558)
- Oleic Acid inhibits the reaction [betulin results in increased cell death], in A549 Cells (PMID 27447558)
- Oleic Acid inhibits the reaction [Gefitinib promotes the reaction [betulin results in increased cell death]], in A549 Cells (PMID 27447558)
- betulin affects the reaction [[BRAF protein affects the susceptibility to [dabrafenib co-treated with trametinib]] which affects cell population proliferation], in Skin, Cell Line, Tumor (PMID 29950559)
- betulin affects the reaction [[BRAF protein affects the susceptibility to dabrafenib] which affects cell population proliferation], in Skin, Cell Line, Tumor (PMID 29950559)
- betulin affects the reaction [[BRAF protein affects the susceptibility to Vemurafenib] which affects cell population proliferation], in Skin, Cell Line, Tumor (PMID 29950559)
- betulin promotes the reaction [Vemurafenib results in decreased cell population proliferation], in Skin, Cell Line, Tumor (PMID 29950559)
- betulin results in decreased cell population proliferation, in Skin, Cell Line, Tumor (PMID 29950559)
- betulin results in decreased cell population proliferation, in Bone and Bones, Cell Line, Tumor (PMID 32190974)
- Chloroquine inhibits the reaction [betulin results in decreased cell population proliferation], in Bone and Bones, Cell Line, Tumor (PMID 32190974)
- [Linoleic Acid co-treated with alpha-Linolenic Acid] affects the reaction [betulin affects the reaction [[BRAF protein affects the susceptibility to Vemurafenib] which affects cell population proliferation]], in Skin, Cell Line, Tumor (PMID 29950559)
- Oleic Acid affects the reaction [betulin affects the reaction [[BRAF protein affects the susceptibility to Vemurafenib] which affects cell population proliferation]], in Skin, Cell Line, Tumor (PMID 29950559)
- Vemurafenib promotes the reaction [betulin results in decreased cell population proliferation], in Skin, Cell Line, Tumor (PMID 29950559)
- [aristolochic acid I affects cellular metabolic process] which results in decreased abundance of betulin, in Kidney, Cell Line (PMID 33212167)
- betulin promotes the reaction [Oxygen deficiency results in decreased cellular metabolic process], in Lung, Cell Line, Tumor (PMID 33181113)
- betulin results in decreased cellular metabolic process, in Lung, Cell Line, Tumor (PMID 33181113)
- betulin results in decreased cellular metabolic process, in A549 Cells (PMID 33181113)
- betulin results in decreased cellular metabolic process, in Bone and Bones, Cell Line, Tumor (PMID 32190974)
- betulin results in decreased cellular metabolic process, in Leukocytes, Mononuclear (PMID 33321149)
- betulin results in decreased cellular metabolic process, in HeLa Cells (PMID 34500009)
- betulin results in decreased cellular metabolic process, in Hep G2 Cells (PMID 34500009)
- betulin results in decreased cellular metabolic process, in U937 Cells (PMID 34500009)
- Chloroquine inhibits the reaction [betulin results in decreased cellular metabolic process], in Bone and Bones, Cell Line, Tumor (PMID 32190974)
- [betulin co-treated with Oxygen deficiency] results in increased cysteine-type endopeptidase activity, in Lung, Cell Line, Tumor (PMID 33181113)
- betulin results in increased cysteine-type endopeptidase activity, in A549 Cells (PMID 33181113)
- betulin results in increased cysteine-type endopeptidase activity, in Lung, Cell Line, Tumor (PMID 33181113)
- betulin promotes the reaction [Gefitinib results in increased defense response to tumor cell], in A549 Cells (PMID 27447558)
- [betulin promotes the reaction [Gefitinib results in increased defense response to tumor cell]] which results in decreased expression of SREBF1 protein, in A549 Cells (PMID 27447558)
- betulin results in increased defense response to tumor cell, in A549 Cells (PMID 27447558)
- [betulin results in increased defense response to tumor cell] which results in decreased expression of SREBF1 protein, in A549 Cells (PMID 27447558)
- Gefitinib promotes the reaction [betulin results in increased defense response to tumor cell], in A549 Cells (PMID 27447558)
- [Gefitinib promotes the reaction [betulin results in increased defense response to tumor cell]] which results in decreased expression of and results in decreased phosphorylation of EGFR protein, in A549 Cells (PMID 27447558)
- [Gefitinib promotes the reaction [betulin results in increased defense response to tumor cell]] which results in decreased expression of SREBF1 protein, in A549 Cells (PMID 27447558)
- betulin results in decreased doxorubicin transport, in K562 Cells (PMID 33321149)
- [betulin affects mitotic cell cycle] which results in decreased G2/M transition of mitotic cell cycle, in Bone and Bones, Cell Line, Tumor (PMID 32190974)
- betulin results in decreased lipid biosynthetic process, in A549 Cells (PMID 27447558)
- betulin affects mitotic cell cycle, in Bone and Bones, Cell Line, Tumor (PMID 32190974)
- [betulin affects mitotic cell cycle] which results in decreased mitotic G1 phase, in Bone and Bones, Cell Line, Tumor (PMID 32190974)
- betulin inhibits the reaction [Phenylpropanolamine results in increased negative regulation of neuron projection development], in Neural Stem Cells, Cell Line, Tumor (PMID 27756839)
- betulin affects the reaction [[BRAF protein affects the susceptibility to Vemurafenib] which affects phospholipid biosynthetic process], in Skin, Cell Line, Tumor (PMID 29950559)
- betulin analog results in increased positive regulation of cell death, in MCF-7 Cells (PMID 26540049)
- betulin analog results in decreased positive regulation of cell migration, in Mammary Glands, Human, Cell Line, Tumor (PMID 26540049)
- betulin analog results in decreased positive regulation of cell population proliferation, in Mammary Glands, Human, Cell Line, Tumor (PMID 26540049)
- betulin analog inhibits the reaction [Oxygen deficiency results in decreased positive regulation of cellular response to gamma radiation], in Mammary Glands, Human, Cell Line, Tumor (PMID 26540049)
- betulin analog results in increased positive regulation of cellular response to gamma radiation, in Mammary Glands, Human, Cell Line, Tumor (PMID 26540049)
- betulin analog results in increased positive regulation of cysteine-type endopeptidase activity involved in execution phase of apoptosis, in Mammary Glands, Human, Cell Line, Tumor (PMID 26540049)
- betulin inhibits the reaction [Phenylpropanolamine results in increased positive regulation of necroptotic process], in Neural Stem Cells, Cell Line, Tumor (PMID 27756839)
- betulin inhibits the reaction [Phenylpropanolamine results in increased positive regulation of vacuole organization], in Neural Stem Cells, Cell Line, Tumor (PMID 27756839)
- betulin affects protein import into nucleus, in HeLa Cells (PMID 34500009)
- [betulin affects protein import into nucleus] which results in increased import of NR3C1 protein, in HeLa Cells (PMID 34500009)
- betulin results in increased protein lipidation, in Bone and Bones, Cell Line, Tumor (PMID 32190974)
- betulin inhibits the reaction [ABCB1 protein results in decreased response to doxorubicin], in K562 Cells (PMID 33321149)
